Pathway figure: BMP-triggered signalling pathway and major regulators
Paper: BMP Signalling at the Crossroad of Liver Fibrosis and Regeneration. Blanca Herrera, et al. Int J Mol Sci. 2018 Jan;19(1):39. PMC5795989, Figure 1
Possible Homo sapiens genes, matched automatically to the figure's text: BAMBI, SMAD6, SMAD7, SMURF2, SMURF1, RHO, SMAD5, SMAD1, ILK, SMAD4, TF

Caption: BMP-triggered signalling pathway and major regulators. BMP ligand binds to its membrane serine/threonine kinase receptors type I and type II. Once the heterotetrameric complex is formed, constitutively active type II receptor transphosphorylates the type I receptor to initiate intracellular signalling. In the canonical pathway, R-Smads are phosphorylated by type I receptor and subsequently bind to Co-Smad, Smad4. The resulting complex translocates to the nucleus where it recruits specific co-activators, co-repressors and transcription factors to regulate the expression of target genes and microRNA that in turn will target specific mRNAs. This pathway is strictly controlled by different means. Extracellular antagonists/inhibitors (Dan, Twisted, Noggin, etc.) and decoy receptors (Bambi) and co-receptors (endoglin, beta-glycan, RGM/dragon, RTKs…) in the plasma membrane regulate binding of BMP ligand to its membrane serine/threonine kinase receptors. Additional regulators include CK2, I-Smads, phosphatases (PP1 and PP2A) and ubiquitin ligases among others. BMP also activate several non-Smad pathways, including Rho small GTPases, LIMK, PI3K/AKT, PKC and ERK, JNK and p38 MAPKs which modulate BMP cellular responses. Bambi: BMP and activin membrane bound inhibitor; CK2: Casein kinase II; ILK: Integrin-linked kinase; LIM kinase: Lin-11/Isl-1/Mec-3 gene products kinase; MAPK: mitogen-activated protein kinase; PI3K phosphatidylinositol 3-kinase; PP1: Protein phosphatase 1; PP2A: Protein phosphatase 2A; RGM: repulsive guidance molecules; RTK: receptor tyrosine kinases; TAK: TGF-β-activated kinase; TAB: TAK binding proteins.
